1'-carboxy-chondrochloren decarboxylase
EC 4.1.1.129
Also called: cndG (gene name)

Reactions in KEGG:
* 1'-Carboxy-chondrochloren A + FAD <=> Chondrochloren A + CO2 + FADH2 (R13351)
* 1'-Carboxy-chondrochloren B + FAD <=> Chondrochloren B + CO2 + FADH2 (R13352)

Orthologs:
* 1'-carboxy-chondrochloren decarboxylase (cndG, K27855)
